A compound

Properties
Formula: C15H24
Exact mass: 204.1878
Mol weight: 204.35

Reactions
trans,trans-Farnesyl diphosphate <=> this compound + Diphosphate (R09894, EC 4.2.3.94)

Classification
Lipids > PR  Prenol lipids > PR01 Isoprenoids > PR0103 C15 isoprenoids (sesquiterpenes) > PR010306 Bisabolane sesquiterpenoids
Phytochemical compounds > Terpenoids > Sesquiterpenoids (C15) > Others

This compound is gamma-Curcumene.
KEGG compound C20179

Cross-references
PubChem: 163311922
KNApSAcK: C00030346
